Type: synthetic organic, approved drug

Targets:
1. activin A receptor type 1 [ACVR1] (inhibitor, inhibition; pIC50 8.1; human; PMID 28188131)
2. Janus kinase 1 [JAK1] (inhibitor, inhibition; pIC50 7.6; human; PMID 28188131)
3. Janus kinase 1 [JAK1] (inhibitor, inhibition; pIC50 8.0; human; PMID 19295546)
4. Janus kinase 2 [JAK2] (inhibitor, inhibition; pIC50 8.9; human; PMID 28188131)
5. Janus kinase 2 [JAK2] (inhibitor, inhibition; pIC50 7.7; human; PMID 19295546)
6. Janus kinase 3 [JAK3] (inhibitor, inhibition; pIC50 6.8; human; PMID 19295546)
7. Janus kinase 3 [JAK3] (inhibitor, inhibition; pIC50 8.2; human; PMID 28188131)
8. tyrosine kinase 2 [TYK2] (inhibitor, inhibition; pIC50 7.7; human; PMID 28188131)

Ligand: momelotinib